Organism: Escherichia coli K-12 MG1655
Source: RegulonDB 14.5
Location: 2230624-2231714, forward strand
Promoter sequences: the transcription start is the capital letter

Genes in order:
1. yohJ (b2141): putative 3-hydroxypropanoate export protein YohJ
2. yohK (b2142): putative 3-hydroxypropanoate export protein YohK

Transcription units:
- yohJ, yohK, from promoter yohJp, start -115 from yohJ, sequence caaagagggattgctgcaaactgcaatccctctctatgcttgatgtatgcctgagttcgcTgcgcattgcgtaatgccggg. Weak evidence.

Operon: yohJK
